Hoxa2 (MGI:MGI:96174)
GO-CAM causal activity model. Organism: Mus musculus.

Annotated activities:
- Hoxa2 acts causally upstream of or within motor neuron axon guidance (occurs in rhombomere 3; occurs in motor neuron) [mutant phenotype: PMID 9367425]
- Hoxa2 acts causally upstream of or within anterior/posterior pattern specification (occurs in future hindbrain) [mutant phenotype: PMID 9367425]
- Hoxa2 acts causally upstream of or within embryonic viscerocranium morphogenesis [mutant phenotype: PMID 16221728]
- Hoxa2 acts causally upstream of or within negative regulation of neuron differentiation (occurs in facial ganglion) [mutant phenotype: PMID 18164701]
- Hoxa2 acts causally upstream of or within motor neuron axon guidance (occurs in motor neuron; occurs in rhombomere 2) [mutant phenotype: PMID 9367425]
- Hoxa2 acts causally upstream of or within dorsal/ventral pattern formation (occurs in rhombomere 3) [genetic interaction, mutant phenotype: PMID 10230789]
- Hoxa2 acts causally upstream of or within negative regulation of osteoblast differentiation [direct assay: PMID 21324897]
- Hoxa2 acts causally upstream of or within negative regulation of transcription by RNA polymerase II (input Six2) [direct assay: PMID 15634706]
- Hoxa2 acts causally upstream of or within pattern specification process (occurs in branchial arch) [mutant phenotype: PMID 7903600]
- Hoxa2 acts causally upstream of or within rhombomere 2 development (results in development of rhombomere 2) [mutant phenotype: PMID 7508007]
- Hoxa2 acts causally upstream of or within middle ear morphogenesis [mutant phenotype: PMID 16221728]
- Hoxa2 acts causally upstream of or within brain segmentation [mutant phenotype: PMID 9367425]
- Hoxa2 acts causally upstream of or within segment specification [mutant phenotype: PMID 9367425]
- Hoxa2 acts causally upstream of or within cell fate commitment (occurs in 2nd branchial arch mesenchyme derived from neural crest) [mutant phenotype: PMID 7903600]
- Hoxa2 acts causally upstream of or within embryonic skeletal system morphogenesis [genetic interaction: PMID 15634706]
- Hoxa2 acts causally upstream of or within rhombomere 3 morphogenesis [mutant phenotype: PMID 10230789]
- Hoxa2 acts causally upstream of or within osteoblast development (occurs in skeleton; results in development of osteoblast) [genetic interaction: PMID 16751105]
- Hoxa2 acts causally upstream of or within cellular response to retinoic acid [direct assay: PMID 23723417]
- Hoxa2 acts causally upstream of or within motor neuron axon guidance (occurs in trigeminal ganglion; occurs in motor neuron) [mutant phenotype: PMID 9367425]
- Hoxa2 acts causally upstream of or within dorsal/ventral pattern formation (occurs in rhombomere 2) [mutant phenotype: PMID 10230789]
- Hoxa2 acts causally upstream of or within rhombomere 3 development (results in development of rhombomere 3) [genetic interaction: PMID 7508007]
- Hoxa2 acts causally upstream of or within motor neuron axon guidance (occurs in motor neuron; occurs in facial ganglion) [mutant phenotype: PMID 9367425]
- Hoxa2 acts causally upstream of or within negative regulation of neuron differentiation [genetic interaction: PMID 18164701]
- Hoxa2 acts causally upstream of or within positive regulation of transcription by RNA polymerase II [direct assay: PMID 18787068]
- Hoxa2 acts causally upstream of or within cell fate determination (occurs in 2nd branchial arch) [mutant phenotype: PMID 16221728]
- Hoxa2 has sequence-specific DNA binding; input Six2 [direct assay: PMID 15634706]
Other statements:
- Hoxa2 (located in nucleus (part of diencephalon)) [direct assay: PMID 11209945]
- Hoxa2 (located in nucleus (part of hypothalamus)) [direct assay: PMID 11209945]
- Hoxa2 (located in nucleus (part of spinal cord)) [direct assay: PMID 10536059]
- Hoxa2 (located in nucleus (part of thalamus)) [direct assay: PMID 11209945]